Reaction: trans-5-O-(4-coumaroyl)-D-shikimate,[reduced NADPH---hemoprotein reductase]:oxygen oxidoreductase (3'-hydroxylating)
KEGG reaction R06582

## Equation
4-Coumaroylshikimate + [Reduced NADPH---hemoprotein reductase] + Oxygen <=> 5-O-Caffeoylshikimic acid + [Oxidized NADPH---hemoprotein reductase] + H2O

## Compounds
  H2O (C00001, H2O)
  Oxygen (C00007, O2)
  4-Coumaroylshikimate (C02947, C16H16O7)
  [Reduced NADPH---hemoprotein reductase] (C03024)
  [Oxidized NADPH---hemoprotein reductase] (C03161)
  5-O-Caffeoylshikimic acid (C10434, C16H16O8)

## Substrate-product pairs
  4-Coumaroylshikimate / 5-O-Caffeoylshikimic acid (RC00046)

## Pathways
  Phenylpropanoid biosynthesis (map00940)
  Flavonoid biosynthesis (map00941)
  Stilbenoid, diarylheptanoid and gingerol biosynthesis (map00945)
  Metabolic pathways (map01100)
  Biosynthesis of secondary metabolites (map01110)

## Modules
  Monolignol biosynthesis, phenylalanine/tyrosine => monolignol (M00039)

## Enzymes
  5-O-(4-coumaroyl)-D-quinate 3'-monooxygenase (EC 1.14.14.96)

## Orthologs
  5-O-(4-coumaroyl)-D-quinate 3'-monooxygenase (CYP98A, C3'H, K09754): Arabidopsis CYP98A3
